CAD: pathway-derived functional interactions
Reactome functional interaction network. Organism: Homo sapiens.

- CAD is acted on by [expression control] E2F1, MYC.